# OSCAR
Organism: Homo sapiens
Identifier: Q8IYS5
Protein name: Osteoclast-associated immunoglobulin-like receptor

Regulation collected from pathway and interaction resources:
- LRRTM2 (Leucine-rich repeat transmembrane neuronal protein 2) acts on OSCAR [Cellinker, Wojtowicz2020; PMID 32822567]
- MPIG6B (Megakaryocyte and platelet inhibitory receptor G6b) acts on OSCAR [Cellinker, Wojtowicz2020; PMID 32822567]
- TARM1 (T-cell-interacting, activating receptor on myeloid cells protein 1) acts on OSCAR [Cellinker, Wojtowicz2020; PMID 32822567]
- Signalling regulators without a cited paper, each inhibits OSCAR: LILRB1 [Wang]
- Signalling regulators without a cited paper, each activates OSCAR: NFATC1 [Wang]
- NFATC1 (Nuclear factor of activated T-cells, cytoplasmic 1) induces transcription of OSCAR [ExTRI, TFactS; PMID 16046394, 16109714, 21413932, 22009730]
- SPI1 (Transcription factor PU.1) induces transcription of OSCAR [ExTRI, GEREDB, SIGNOR; PMID 12695521, 16046394, 16109714]
- Binding partners, no direction known: FCAR [HPRD, NetPath; PMID 15085135]; OSCAR [HINT, NetPath; PMID 26552697, 15085135]

Intercellular roles and location: adhesion, cell adhesion, extracellular, intracellular, plasma membrane, receptor, secreted, transmembrane
NetPath pathways: Receptor activator of nuclear factor kappa-B ligand (RANKL)